MNXR202321: reaction in the MetaNetX namespace

Reaction: 14,15-epoxy-12-hydroxy-(10E,17Z)-eicosadienoate (MNXM1378796) = 12-hydroperoxy-(10E,14Z,17Z)-eicosatrienoate (MNXM1378800)
Mass and charge balanced.

The same reaction in each source database:
- Rhea 75671: 12-hydroperoxy-(10E,14Z,17Z)-eicosatrienoate = 14,15-epoxy-12-hydroxy-(10E,17Z)-eicosadienoate
